# NEK9 (NIMA related kinase 9)

Organism: Homo sapiens
Source: PhosphoSitePlus regulatory sites

Modified sites with a known effect (3):
- T210 phosphorylation: SEYSMAEtLVGTPYY | domain Pkinase | function: enzymatic activity, induced | process: cell cycle regulation | PMID 14660563; 16079175; 21642957
- S869 phosphorylation: KPQVEASsPRLNPAV | function: molecular association, regulation; phosphorylation; enzymatic activity, induced | protein binding: PLK1 (induced) | note: phosphorylation of the priming site induces phosphorylation at T210 | PMID 21642957
- S944 phosphorylation: GQQVGMHsKGTQTAK | function: molecular association, regulation; enzymatic activity, induced | process: signaling pathway regulation | protein binding: LC8 (disrupted); NEK6 (induced) | PMID 21454704; 23482567

Protein type: Autophagy; EC 2.7.11.1; KINASE; Kinase, protein; Protein kinase, Other; Protein kinase, Ser/Thr (non-receptor)
UniProt: Q8TD19
